One subsystem of OptFlux repository model iOD907, a genome-scale metabolic model of Kluyveromyces lactis NRRL Y-1140: 21 reactions and 22 genes.

1. R03180 C3 (4-Guanidinobutanamide+H2O=>4-Guanidinobutanoate+NH3), EC 3.5.1.4
   C00001 H2O + C03078 4-Guanidinobutanamide → C01035 4-Guanidinobutanoate + C00014 NH3  (cytoplasmic)
   Genes: AMD2A_KLULA_KLLA0B08800g or AMD2B_KLULA_KLLA0D12628g

2. R02894 C3 (D-Proline+Oxygen=>1-Pyrroline-2-carboxylate+Hydrogenperoxide), EC 1.4.3.3
   C00763 D-Proline + C00007 Oxygen → C00027_Hydrogen peroxide_H2O2 + C03564 1-Pyrroline-2-carboxylate  (cytoplasmic)
   Genes: DAO1A_KLULA_KLLA0A02475g or DAO1B_KLULA_KLLA0D07568g or DAO1C_KLULA_KLLA0A08492g

3. R04444 C4 (L-1-Pyrroline-3-hydroxy-5-carboxylate+NAD++2H2O<=>L-erythro-4-Hydroxyglutamate+NADH+H+), EC 1.5.1.12
   C04281 L-1-Pyrroline-3-hydroxy-5-carboxylate + 2 C00001 H2O + C00003 NAD+ ⇌ C00004 NADH + C05947 L-erythro-4-Hydroxyglutamate + C00080 H+  (mitochondrial)
   Genes: PUT2_KLULA_KLLA0C10549g

4. R03443 C4 (N-Acetyl-L-glutamate5-phosphate+NADPH+H+=>N-Acetyl-L-glutamate5-semialdehyde+Orthophosphate+NADP+), EC 1.2.1.38
   C00005 NADPH + C04133_N-Acetyl-L-glutamate 5-phosphate_C7H12NO8P + C00080 H+ → C00009 Orthophosphate + C00006 NADP+ + C01250_N-Acetyl-L-glutamate 5-semialdehyde_C7H11NO4  (mitochondrial)
   Genes: ARG5_6_KLULA_KLLA0C07997g

5. R04445 C4 (L-1-Pyrroline-3-hydroxy-5-carboxylate+NADP++2H2O<=>L-erythro-4-Hydroxyglutamate+NADPH+H+), EC 1.5.1.12
   C04281 L-1-Pyrroline-3-hydroxy-5-carboxylate + 2 C00001 H2O + C00006 NADP+ ⇌ C05947 L-erythro-4-Hydroxyglutamate + C00005 NADPH + C00080 H+  (mitochondrial)
   Genes: PUT2_KLULA_KLLA0C10549g

6. R01251 C4 (L-Proline+NADP+<=>(S)-1-Pyrroline-5-carboxylate+NADPH+H+), EC 1.5.1.2
   C00148 L-Proline + C00006 NADP+ ⇌ C03912 (S)-1-Pyrroline-5-carboxylate + C00005 NADPH + C00080 H+  (mitochondrial)
   Genes: PRO3_KLULA_KLLA0D10736g

7. R05052 C4 (L-erythro-4-Hydroxyglutamate+2-Oxoglutarate=>D-4-Hydroxy-2-oxoglutarate+L-Glutamate), EC 2.6.1.1
   C00026 2-Oxoglutarate + C05947 L-erythro-4-Hydroxyglutamate → C00025 L-Glutamate + C05946 D-4-Hydroxy-2-oxoglutarate  (mitochondrial)
   Genes: AAT1_KLULA_KLLA0F13640g or AAT2_KLULA_KLLA0F17754g

8. R02282 C4 (N-Acetylornithine+L-Glutamate=>L-Ornithine+N-Acetyl-L-glutamate), EC 2.3.1.35
   C00437 N-Acetylornithine + C00025 L-Glutamate → C00077 L-Ornithine + C00624 N-Acetyl-L-glutamate  (mitochondrial)
   Genes: ARG7_KLULA_KLLA0F26268g

9. R02649 C4 (ATP+N-Acetyl-L-glutamate=>ADP+N-Acetyl-L-glutamate5-phosphate), EC 2.7.2.8
   C00624 N-Acetyl-L-glutamate + C00002 ATP → C04133_N-Acetyl-L-glutamate 5-phosphate_C7H12NO8P + C00008 ADP  (mitochondrial)
   Genes: ARG5_6_KLULA_KLLA0C07997g

10. R02283 C4 (N-Acetyl-L-glutamate5-semialdehyde+L-Glutamate=>N-Acetylornithine+2-Oxoglutarate), EC 2.6.1.11
   C01250_N-Acetyl-L-glutamate 5-semialdehyde_C7H11NO4 + C00025 L-Glutamate → C00026 2-Oxoglutarate + C00437 N-Acetylornithine  (mitochondrial)
   Genes: ARG8_KLLA0E21077g

11. R00259 C4 (Acetyl-CoA+L-Glutamate=>CoA+N-Acetyl-L-glutamate), EC 2.3.1.1
   C00024 Acetyl-CoA + C00025 L-Glutamate → C00010 CoA + C00624 N-Acetyl-L-glutamate  (mitochondrial)
   Genes: ARG2_KLLA0D06523g or ARG7_KLULA_KLLA0F26268g

12. R01157 C3 (Agmatine+H2O=>Putrescine+Urea), EC 3.5.3.11
   C00179 Agmatine + C00001 H2O → C00086 Urea + C00134 Putrescine  (cytoplasmic)
   Genes: SPEB2_KLULA_KLLA0F27995g or SPEB1_KLULA_KLLA0F04235g

13. R01151 C3 (Putrescine+Oxygen+H2O=>4-Aminobutyraldehyde+NH3+Hydrogenperoxide), EC 1.4.3.10, 1.4.3.22
   C00001 H2O + C00134 Putrescine + C00007 Oxygen → C00027_Hydrogen peroxide_H2O2 + C00014 NH3 + C00555 4-Aminobutyraldehyde  (cytoplasmic)
   Genes: AMO1_KLULA_KLLA0E18371g

14. R00774 C3 (ATP+Urea+HCO3-=>ADP+Orthophosphate+Urea-1-carboxylate), EC 6.3.4.6
   C00086 Urea + C00002 ATP + C00288 HCO3- + C00080 H+ → C01010 Urea-1-carboxylate + C00008 ADP + C00009 Orthophosphate  (cytoplasmic)
   Genes: DUR1_2_KLULA_KLLA0E08119g

15. R00551 C3 (L-Arginine+H2O=>L-Ornithine+Urea), EC 3.5.3.1
   C00001 H2O + C00062 L-Arginine → C00077 L-Ornithine + C00086 Urea  (cytoplasmic)
   Genes: CAR1_KLULA_KLLA0F00704g

16. R00667 C3 (L-Ornithine+2-Oxoglutarate=>L-Glutamate5-semialdehyde+L-Glutamate), EC 2.6.1.13
   C00077 L-Ornithine + C00026 2-Oxoglutarate → C01165_L-Glutamate 5-semialdehyde_C5H9NO3 + C00025 L-Glutamate  (cytoplasmic)
   Genes: CAR2_KLULA_KLLA0B05247g

17. R00239 C3 (ATP+L-Glutamate=>ADP+L-Glutamyl5-phosphate), EC 2.7.2.11
   C00025 L-Glutamate + C00002 ATP → C03287_L-Glutamyl 5-phosphate_C5H10NO7P + C00008 ADP  (cytoplasmic)
   Genes: PRO1_KLULA_KLLA0C10296g

18. R03313 C3 (L-Glutamyl5-phosphate+NADPH+H+=>L-Glutamate5-semialdehyde+Orthophosphate+NADP+), EC 1.2.1.41
   C00005 NADPH + C03287_L-Glutamyl 5-phosphate_C5H10NO7P + C00080 H+ → C00009 Orthophosphate + C00006 NADP+ + C01165_L-Glutamate 5-semialdehyde_C5H9NO3  (cytoplasmic)
   Genes: PRO2_KLULA_KLLA0A03982g

19. R01251 C3 (L-Proline+NADP+<=>(S)-1-Pyrroline-5-carboxylate+NADPH+H+), EC 1.5.1.2
   C00148 L-Proline + C00006 NADP+ ⇌ C03912 (S)-1-Pyrroline-5-carboxylate + C00005 NADPH + C00080 H+  (cytoplasmic)
   Genes: PRO3_KLULA_KLLA0D10736g

20. R01398 C3 (Carbamoylphosphate+L-Ornithine=>Orthophosphate+L-Citrulline), EC 2.1.3.3
   C00077 L-Ornithine + C00169_Carbamoyl phosphate_CH4NO5P → C00327 L-Citrulline + C00009 Orthophosphate  (cytoplasmic)
   Genes: ARG3_KLULA_KLLA0F14366g

21. R05052 C3 (L-erythro-4-Hydroxyglutamate+2-Oxoglutarate=>D-4-Hydroxy-2-oxoglutarate+L-Glutamate), EC 2.6.1.1, 2.6.1.23
   C00026 2-Oxoglutarate + C05947 L-erythro-4-Hydroxyglutamate → C00025 L-Glutamate + C05946 D-4-Hydroxy-2-oxoglutarate  (cytoplasmic)
   Genes: AAT1_KLULA_KLLA0F13640g or AAT2_KLULA_KLLA0F17754g

Genes: AMD2A_KLULA_KLLA0B08800g, AMD2B_KLULA_KLLA0D12628g, ARG7_KLULA_KLLA0F26268g, DAO1A_KLULA_KLLA0A02475g, DAO1B_KLULA_KLLA0D07568g, DAO1C_KLULA_KLLA0A08492g, ARG5_6_KLULA_KLLA0C07997g, PRO2_KLULA_KLLA0A03982g, AMO1_KLULA_KLLA0E18371g, PRO1_KLULA_KLLA0C10296g, PUT2_KLULA_KLLA0C10549g, SPEB2_KLULA_KLLA0F27995g, SPEB1_KLULA_KLLA0F04235g, CAR2_KLULA_KLLA0B05247g, ARG3_KLULA_KLLA0F14366g, ARG8_KLLA0E21077g, CAR1_KLULA_KLLA0F00704g, ARG2_KLLA0D06523g, DUR1_2_KLULA_KLLA0E08119g, AAT1_KLULA_KLLA0F13640g, AAT2_KLULA_KLLA0F17754g, PRO3_KLULA_KLLA0D10736g

Subsystem: Arginine and proline metabolism